MCM10 (minichromosome maintenance complex component 10)
Signalling relations curated in SPIKE. Organism: Homo sapiens.

- Member of: RECQ4-MCM (complex); Mcm10:active pre-replicative complex (complex); MCM (complex)
- Upstream: E2F4 inhibits (-) MCM10 by transcription regulation. Generated from Curie catalysis cre1134 and reaction (re1134) [Calzone 2008, PMID 18319725]
- Upstream: E2F1 activates (+) MCM10 by transcription regulation. Generated from Curie catalysis cre961 and reaction () [Calzone 2008, PMID 18319725]
- Upstream: E2F1-3 activates (+) MCM10 by transcription regulation [Yoshida 2004, PMID 15195143]
- Upstream: ATM regulates (effect not stated) MCM10 by phosphorylation [Matsuoka 2007, PMID 17525332]
- Downstream: MCM10 activates (+) POLA1 by physical interaction [Ricke 2004, PMID 15494305]
- Interacts with: SLC25A2 (Y2H) [PMID 11095689]; CDC6 (Y2H) [PMID 15232106, 17145710]; ORC4 (IP) [PMID 15232106, 16189514]; ORC2 (IP) [PMID 16189514]; ZBTB43 (IP) [PMID 16189514]; CDKN2A (Y2H) [PMID 15232106, 17145710]; CEP70 (Y2H) [PMID 16189514]; ORC3 (Y2H) [PMID 15232106, 17145710]; TRIM37 (IP) [PMID 16189514, 16713569]; CDK6 (IP) [PMID 15232106, 16713569]; ZBTB8A (IP) [PMID 16189514]; CCDC85B (Y2H) [PMID 16189514]; CDC7 (Y2H) [PMID 15232106, 17145710]; SRF [PMID 17823614]; NINL (Y2H) [PMID 16189514]; CDC45 (IP) [PMID 15232106, 16189514]; CDKN1A (IP) [PMID 15232106, 16189514]; CCND3 (IP) [PMID 15232106, 16189514]; KRT15 (IP) [PMID 16189514]; CDC5L (IP) [PMID 15232106, 16189514]; CALCOCO2 (Y2H) [PMID 16189514]; MCM2 (IP) [PMID 15232106, 16189514]; MCM3 (IP) [PMID 15232106, 16189514]; MCM7 (IP) [PMID 15232106, 16189514]; MCM6 (IP) [PMID 11095689, 16189514]
- Interacts with: HOOK2 (IP) [PMID 16189514]; CEP72 (Y2H) [PMID 16189514]; CCND1 (Y2H) [PMID 15232106, 17145710]; DPPA2 (IP) [PMID 16189514]; HAUS1 (IP) [PMID 15232106, 16189514]